A KEGG ortholog group

Functional classification
- KEGG Orthology (KO) > Brite Hierarchies > Protein families: metabolism > Peptidases and inhibitors
- Peptidases and inhibitors > Serine peptidases > Family S1: chymotrypsin family

This ortholog is VesB peptidase.
KEGG ortholog K28163
Symbol: vesB

Cross-references
- COG: COG5640

References
- Gadwal S et al. Functional and structural characterization of Vibrio cholerae extracellular serine protease B, VesB. J Biol Chem 289:8288-98 (2014) PMID:24459146
